Organism: Vibrio parahaemolyticus serotype O3:K6 (strain RIMD 2210633)

Sub-pathway: CTP from cytidine
Step 1 of 3: Uridine kinase, gene udk (VP2067), UniProt Q87N09, EC 2.7.1.48
  uridine + ATP = UMP + ADP + H(+) [RHEA:16825]
  cytidine + ATP = CMP + ADP + H(+) [RHEA:24674]
  Location: Cytoplasm
  Evidence for the pathway: by sequence model

Pathway: CTP biosynthesis via salvage pathway (pyrimidine metabolism) in Vibrio parahaemolyticus serotype O3:K6 (strain RIMD 2210633).
